Organism: Chlamydia trachomatis serovar D (strain ATCC VR-885 / DSM 19411 / UW-3/Cx)

Sub-pathway: dimethylallyl diphosphate from (2E)-4-hydroxy-3-methylbutenyl diphosphate
Step 1 of 1: 4-hydroxy-3-methylbut-2-enyl diphosphate reductase, gene ispH (CT_859), UniProt O84867, EC 1.17.7.4
  isopentenyl diphosphate + 2 oxidized [2Fe-2S]-[ferredoxin] + H2O = (2E)-4-hydroxy-3-methylbut-2-enyl diphosphate + 2 reduced [2Fe-2S]-[ferredoxin] + 2 H(+) [RHEA:24488]
  dimethylallyl diphosphate + 2 oxidized [2Fe-2S]-[ferredoxin] + H2O = (2E)-4-hydroxy-3-methylbut-2-enyl diphosphate + 2 reduced [2Fe-2S]-[ferredoxin] + 2 H(+) [RHEA:24825]
  Cofactors: [4Fe-4S] cluster
  Evidence for the pathway: by sequence model

Pathway: dimethylallyl diphosphate biosynthesis (isoprenoid biosynthesis) in Chlamydia trachomatis serovar D (strain ATCC VR-885 / DSM 19411 / UW-3/Cx).
